Wnt/Beta-Catenin Signaling Modulates Human Airway Sensitization Induced by B2-Adrenoceptor Stimulation
Wnt/β-Catenin Signaling Modulates Human Airway Sensitization Induced by β2-Adrenoceptor Stimulation. Christophe Faisy, et al. PLoS One. 2014;9(10):e111350. PMC4216012, Figure 1

Drugs used in the experiments and their action on Wnt signaling pathways are figured in black. Activation and inhibition are symbolized by and , respectively. In the presence of Wnt ligand, Fzd and LRP5/6 form a receptor complex leading to the recruitment of cytosolic proteins Dsh and LRP5/6 phosphorylation. The phosphorylation and partial internalization of LRP5/6 initiate the disruption of the destruction complex (axin, APC, CK-1, and GSK-3β), allowing cytosolic β-catenin accumulation and then translocation into the nucleus, where β-catenin serves as a coactivator of TCF/LEF transcription factors to control gene transcription. Depending on the cellular context, the non-canonical Wnt signaling pathway is stimulated by the binding of Fzd and ROR2/RYK coreceptors. The Wnt/Ca2+pathway induces PKC activation via the intracellular Ca2+ increase. The Wnt/PCP pathway activates the small G proteins Rho and the MAPK cascade via the recruitment of the cytosolic proteins Dsh and DAAM1, or, alternatively, triggers activation of JNK leading to the transcription of target genes through AP-1 activation.

Automatic matches of the figure's words to Homo sapiens gene names (unchecked): LRP6, LRP5, ROR2, RYK, DAAM1, APC, FRAT1, GSK3B, CTNNB1, RHO
